Kulyashov2020 - Genome-Scale Metabolic Model for Geobacillus icigianus (BioModels BIOMD0000001091): Pantothenate and CoA biosynthesis
Organism: Geobacillus icigianus
18 reactions and 32 genes.
The model assigns no subsystems; reactions are grouped by the KEGG pathway of their KEGG reaction, so a group may be only a fragment of its pathway.

- Hydrouracil + NAD <-> H+ + NADH + Uracil in the cytosol. 5,6-Dihydrouracil:NAD+ oxidoreductase (EC 1.3.1.1), encoded by EP10_12385 and KFX32682.1.
- apo-ACP + CoA <-> ACP + Adenosine 3-5-bisphosphate in the cytosol. CoA:apo-[acyl-carrier-protein] pantetheinephosphotransferase (EC 2.7.8.-, 2.7.8.7), encoded by EP10_18855.
- ATP + N-Pantothenoylcysteine <-> (R)-4'-Phosphopantothenoyl-L-cysteine + ADP + H+ in the cytosol. ATP:pantothenate 4'-phosphotransferase (EC 2.7.1.33), encoded by KFX31544.1.
- (R)-4'-Phosphopantothenoyl-L-cysteine + H+ -> CO2 + Phosphopantetheine in the cytosol. N-[(R)-4'-Phosphopantothenoyl]-L-cysteine carboxy-lyase (EC 4.1.1.36), encoded by KFX36468.1 and EP10_01285.
- ATP + Phosphopantetheine <-> Dephospho-CoA + PPi in the cytosol. ATP:pantetheine-4'-phosphate adenylyltransferase (EC 2.7.7.3), encoded by EP10_14530 and KFX31661.1.
- ATP + Dephospho-CoA -> ADP + CoA + H+ in the cytosol. ATP:dephospho-CoA 3'-phosphotransferase (EC 2.7.1.24), encoded by EP10_07240 and KFX34213.1.
- ATP + Pantetheine <-> ADP + H+ + Phosphopantetheine in the cytosol. ATP:pantothenate 4'-phosphotransferase (EC 2.7.1.33, 2.7.1.34), encoded by KFX31544.1.
- 2-Oxoglutarate + L-Valine <-> 3-Methyl-2-oxobutanoate + L-Glutamate in the cytosol. L-Valine:2-oxoglutarate aminotransferase (EC 2.6.1.42, 2.6.1.6), encoded by KFX33305.1 and EP10_09610.
- 3-Methyl-2-oxobutanoate + H2O + 5-10-Methylenetetrahydrofolate <-> 2-Dehydropantoate + Tetrahydrofolate in the cytosol. 5,10-Methylenetetrahydrofolate:3-methyl-2-oxobutanoate hydroxymethyltransferase (EC 2.1.2.11), encoded by (EP10_07475 and KFX34156.1) or (EP10_03080 and KFX35716.1).
- NADP + Pantoate <-> 2-Dehydropantoate + H+ + NADPH in the cytosol. (R)-Pantoate:NADP+ 2-oxidoreductase (EC 1.1.1.169), encoded by (KFX33301.1 and EP10_09590) or (EP10_14575 and KFX31670.1) or (EP10_14575 and KFX31670.1).
- Hydrouracil + H2O -> 3-Ureidopropanoate + H+ in the cytosol. 5,6-Dihydrouracil amidohydrolase (EC 3.5.2.2), encoded by KFX32827.1 and KFX32571.1 and KFX30945.1.
- L-Aspartate + H+ -> beta-Alanine + CO2 in the cytosol. L-aspartate 1-carboxy-lyase (beta-alanine-forming) (EC 4.1.1.11, 4.1.1.15), encoded by EP10_07485 or (EP10_14330 and KFX31625.1 and KFX36496.1).
- beta-Alanine + ATP + Pantoate -> AMP + 2 H+ + PAN + PPi in the cytosol. (R)-Pantoate:beta-alanine ligase (AMP-forming) (EC 6.3.2.1), encoded by EP10_07480 and KFX34157.1.
- ATP + PAN <-> 4-phosphopantothenate + ADP + H+ in the cytosol. ATP:pantothenate 4'-phosphotransferase (EC 2.7.1.33), encoded by EP10_14960 or KFX31544.1 or KFX31544.1.
- 4-phosphopantothenate + CTP + L-Cysteine -> (R)-4'-Phosphopantothenoyl-L-cysteine + CMP + 2 H+ + PPi in the cytosol. (R)-4'-Phosphopantothenate:L-cysteine ligase (EC 6.3.2.5), encoded by EP10_01285.
- 4-phosphopantothenate + ATP + L-Cysteine -> (R)-4'-Phosphopantothenoyl-L-cysteine + AMP + 2 H+ + PPi in the cytosol. (R)-4'-Phosphopantothenate:L-cysteine ligase (EC 6.3.2.51, 6.3.2.5), encoded by EP10_01285.
- (S)-2-Acetolactate + H+ + NADPH <-> 2,3-Dihydroxy-isovalerate + NADP in the cytosol. 2,3-Dihydroxy-3-methylbutanoate:NADP+ oxidoreductase (isomerizing) (EC 1.1.1.86), encoded by (KFX33301.1 and EP10_09590) or (KFX33301.1 and EP10_09590).
- 2,3-Dihydroxy-isovalerate -> 3-Methyl-2-oxobutanoate + H2O in the cytosol. 2,3-Dihydroxy-3-methylbutanoate hydro-lyase (EC 4.2.1.9), encoded by KFX34823.1 and EP10_05980.

Genes: EP10_01285, KFX34823.1, EP10_05980, EP10_07240, KFX34213.1, EP10_14530, KFX31661.1, EP10_12385, KFX32682.1, EP10_18855, EP10_14960, KFX31544.1, KFX33305.1, EP10_09610, KFX32827.1, KFX32571.1, KFX30945.1, EP10_07485, EP10_14330, KFX31625.1, KFX36496.1, KFX33301.1, EP10_09590, EP10_14575, KFX31670.1, EP10_07475, KFX34156.1, EP10_03080, KFX35716.1, EP10_07480, KFX34157.1, KFX36468.1